L-proline biosynthesis in Corynebacterium efficiens (strain DSM 44549 / YS-314 / AJ 12310 / JCM 11189 / NBRC 100395)

Class: Amino-acid biosynthesis

Sub-pathway: L-glutamate 5-semialdehyde from L-glutamate
Step 1 of 2: Glutamate 5-kinase, gene proB (CE2265), UniProt Q8FN82, EC 2.7.2.11
  L-glutamate + ATP = L-glutamyl 5-phosphate + ADP [RHEA:14877]
  Location: Cytoplasm
  Evidence for the pathway: by sequence model
Step 2 of 2: Gamma-glutamyl phosphate reductase, gene proA (CE2260), UniProt Q8FN87, EC 1.2.1.41
  L-glutamate 5-semialdehyde + phosphate + NADP(+) = L-glutamyl 5-phosphate + NADPH + H(+) [RHEA:19541]
  Location: Cytoplasm
  Evidence for the pathway: by sequence model
